Biosynthesis of SGR PTMs, SGR PTM Compound b, SGR PTM Compound c, SGR PTM Compound d in Streptomyces griseus subsp. griseus NBRC 13350

Organism: Streptomyces griseus subsp. griseus NBRC 13350 (NCBI taxon 455632)
Biosynthetic class: NRPS, Type I; PKS
Locus: AP009493.1, positions 950358-966540
Annotation: completeness unknown, quality questionable.

Compounds
SGR PTMs: C29H38N2O6, 510.2730 Da; SMILES OC1=C2C(NC1C(CCNC(/C=C/C=C/C3(CC4(C([H])(C(C)C(CC)C4)C3(C(O)/C=C/C=C/C2=O)[H])[H])[H])=O)O)=O
SGR PTM Compound b: C29H38N2O6, 510.2730 Da; SMILES OC1=C2C(NC1CCCNC(/C=C/C=C/[C@@]3(C[C@@]4([C@@]([H])([C@@H](C)[C@@H](CC)C4)[C@@]3([C@](O5)([H])[C@@]5([H])[C@@H](O)/C=C/C2=O)[H])[H])[H])=O)=O
SGR PTM Compound c: C29H38N2O5, 494.2781 Da; SMILES OC1=C2C(NC1CCCNC(/C=C/C=C/[C@@]3(C[C@@]4([C@@]([H])([C@@H](C)[C@@H](CC)C4)[C@@]3([C@H](O)/C=C/C=C/C2=O)[H])[H])[H])=O)=O
SGR PTM Compound d: C29H36N2O4, 476.2675 Da; SMILES OC1=C(C2=O)C(NC1CCCNC(/C=C/C=C/[C@]([C@@]3([H])/C=C/2)([C@@]4([H])[C@@]([C@]5([H])[C@@]4([H])C[C@H](CC)[C@@H]5C)([H])C=C3)[H])=O)=O

Genes, in cluster order
SGR_810 (BAG17639.1; 383 aa, - strand): putative cytochrome P450. predicted role: biosynthetic, additional; domains p450
SGR_811 (BAG17640.1; 351 aa, - strand): putative oxidoreductase. predicted role: biosynthetic, additional; domain order PKS_ER
SGR_812 (BAG17641.1; 574 aa, - strand): putative FAD-dependent oxidoreductase. predicted role: biosynthetic, additional
SGR_813 (BAG17642.1; 560 aa, - strand): putative FAD-dependent oxidoreductase. predicted role: biosynthetic, additional
SGR_814 (BAG17643.1; 3156 aa, - strand): putative NRPS-type-I PKS fusion protein. predicted role: biosynthetic; domain order PKS_KS(Hybrid-KS) - PKS_AT - PKS_DH - PKS_KR - PKS_PP - Condensation_LCL - AMP-binding - PCP - Thioesterase
SGR_815 (BAG17644.1; 313 aa, - strand): hypothetical protein

References: PMID 24305602